Organism: Pseudomonas aeruginosa PAO1
Location: Cytoplasmic
General function: regulation of transcription, DNA-templated, signal transduction, positive regulation of amino acid transport, positive regulation of cellular amino acid metabolic process
Specific function: sequence-specific DNA binding transcription factor activity, sequence-specific DNA binding, DNA binding, signal transducer activity

Gene Ontology
Function: sequence-specific DNA binding transcription factor activity; sequence-specific DNA binding; DNA binding; signal transducer activity
Process: regulation of transcription, DNA-templated; signal transduction; positive regulation of amino acid transport; positive regulation of cellular amino acid metabolic process

Protein: probable transcriptional regulator (PA1261)